Organism: Rhodospirillum centenum (strain ATCC 51521 / SW)

Sub-pathway: lipid IV(A) from (3R)-3-hydroxytetradecanoyl-[acyl-carrier-protein] and UDP-N-acetyl-alpha-D-glucosamine
Step 6 of 6: Tetraacyldisaccharide 4'-kinase, gene lpxK (RC1_3613), UniProt B6IXD8, EC 2.7.1.130
  a lipid A disaccharide + ATP = a lipid IVA + ADP + H(+) [RHEA:67840]
  Evidence for the pathway: by sequence model

Pathway: lipid IV(A) biosynthesis (glycolipid biosynthesis) in Rhodospirillum centenum (strain ATCC 51521 / SW).
